Pathway figure: Wnt/Beta-Catenin pathway
Paper: The molecular features of lung cancer stem cells in dedifferentiation process-driven epigenetic alterations. Valentina Masciale, et al. J Biol Chem. 2024 Dec;300(12). PMC11714729, F1

Caption: Wnt/β-Catenin pathway. The conserved Wnt/β-Catenin pathway regulates stem cell pluripotency and cell fate decisions during development. The Wnt ligand is a secreted glycoprotein that binds to Frizzled receptors, leading to the formation of a larger cell surface complex with LRP5/6. Activation of the Wnt receptor complex triggers displacement of the multifunctional kinase GSK-3β from a regulatory APC/Axin/GSK-3β-complex. In the absence of Wnt-signal (off-state), β-catenin, an integral E-cadherin cell-cell adhesion adaptor protein and transcriptional coregulator, is targeted by coordinated phosphorylation by CK1 and the APC/Axin/GSK-3β-complex leading to its ubiquitination and proteasomal degradation through the β-TrCP/Skp pathway. GSK, glycogen synthase kinase
